Pathway figure: ABL Kinase Activation and Signaling in Solid Tumors
Paper: Recent Perspectives on Cardiovascular Toxicity Associated with Colorectal Cancer Drug Therapy. Monu Kumar Kashyap, et al. Pharmaceuticals (Basel). 2023 Oct;16(10). PMC10610064, F1
Possible Homo sapiens genes, matched automatically to the figure's text: DAB1, TRIO, ABL1, ABL2, CXCR4, SRC, MTOR, CCND1, RHO, ABI1, NQO1

Caption: ABL Kinase Activation and Signaling in Solid Tumors. ABL kinases are activated by hyperactive receptor tyrosine kinases (RTKs), chemokine receptors, and SRC family kinases as well as by oxidative and metabolic stress. By activating multiple MMPs and actin-regulatory proteins such as RAC, cortactin, N-WASP, ABL interactor 1 (ABI1), and WAVE, activated ABL kinases promote cancer cell migration and invasion. ABL1 regulates cyclin D1 signaling downstream of the EPHB2 receptor to promote the activation of proliferative response factors in the intestinal epithelium and adenomas. In response to high fumarate levels, the ABL1 kinase becomes hyperactive in FH-deficient renal cancer cells (HLRCC); activated ABL1 promotes aerobic glycolysis via the mTOR-HIF1/pathway and also induces nuclear localization of the transcription factor NRF2 to induce the expression of NQO1 and other antioxidant response factors in HLRCC. NOTCH activation in the Apc+/D716 polyposis mouse intestinal epithelium promoted RBPJ-mediated transcription, leading to increased levels of DAB1, a substrate and activator of ABL kinases; activated ABL in colorectal cancer cells induced the tyrosine phosphorylation of TRIO on Y2681, leading to increased TRIO Rho-GEF activity.
